OptFlux repository model iAK692: Exchange and demand reactions
Organism: an organism that the file does not name
1 reaction.

Boundary reactions, extra_organism, leaves the system: biomass.